BioModels MODEL1006230014: Halloy2002_FollicularAutomaton

Publication: PMID 11846603

This a model from the article:
The follicular automaton model: effect of stochasticity and of synchronization of hair cycles.
Halloy J, Bernard BA, Loussouarn G, Goldbeter A. J Theor Biol 2002 Feb 7;214(3):469-79 11846603 ,
Abstract:
Human scalp hair consists of a set of about 10(5)follicles which progress independently through developmental cycles. Each hair follicle successively goes through the anagen (A), catagen (C), telogen (T) and latency (L) phases that correspond, respectively, to growth, arrest and hair shedding before a new anagen phase is initiated. Long-term experimental observations in a group of ten male, alopecic and non-alopecic volunteers allowed determination of the characteristics of hair follicle cycles. On the basis of these observations, we previously proposed a follicular automaton model to simulate the dynamics of human hair cycles and the development of different patterns of alopecia [Halloy et al. (2000) Proc. Natl Acad. Sci. U.S.A.97, 8328-8333]. The automaton model is defined by a set of rules that govern the stochastic transitions of each follicle between the successive states A, T, L and the subsequent return to A. These transitions occur independently for each follicle, after time intervals given stochastically by a distribution characterized by a mean and a standard deviation. The follicular automaton model was shown to account both for the dynamical transitions observed in a single follicle, and for the behaviour of an ensemble of independently cycling follicles. Here, we extend these results and investigate additional properties of the model. We present a deterministic version of the follicular automaton. We show that numerical simulations of the stochastic version of the automaton yield steady-state level of follicles in the different phases which approach the levels predicted by the deterministic equations as the number of follicles progressively increases. Only the stochastic version can successfully reproduce the fluctuations of the fractions of follicles in each of the three phases, observed in small follicle populations. When the standard deviation is reduced or when the follicles become otherwise synchronized, e.g. by a periodic external signal inducing the transition of anagen follicles into telogen phase, large-amplitude oscillations occur in the fractions of follicles in the three phases. These oscillations are not observed in humans but are reminiscent of the phenomenon of moulting observed in a number of mammalian species. Copyright 2002 Elsevier Science Ltd.
This model was taken from the CellML repository and automatically converted to SBML.
The original model was: Halloy J, Bernard BA, Loussouarn G, Goldbeter A. (2002) - version=1.0
The original CellML model was created by:
Catherine Lloyd
The University of Auckland


Rules and equations
- d(L)/dt = 1 / mu_T * T - 1 / mu_L * L + epsilon * M
- d(A)/dt = 1 / mu_L * L - 1 / mu_A * A
- d(T)/dt = 1 / mu_A * A - 1 / mu_T * T
- d(M)/dt = epsilon * T
- L_0 = mu_L / (mu_A + mu_T + mu_L)
- A_0 = mu_A / (mu_A + mu_T + mu_L)
- T_0 = mu_T / (mu_A + mu_T + mu_L)

Parameters
time_environment (time) month; L = 0.33; A = 0.34; T = 0.33; M = 0; mu_L = 2 month; mu_A = 3.6 month; mu_T = 2.4 month; epsilon = 0 first order rate constant